MNXR156255: CDP-ethanolamine: diacylglycerol ethanolamine phosphotransferase (18:1(9Z)/22:6(4Z,7Z,10Z,13Z,16Z,19Z))

Reaction: 1,2-Diacyl-sn-glycerol(18:1(9Z)/22:6(4Z,7Z,10Z,13Z,16Z,19Z)) (MNXM1091550) + CDP-ethanolamine (MNXM1103456) = Phosphatidylethanolamine(18:1(9Z)/22:6(4Z,7Z,10Z,13Z,16Z,19Z)) (MNXM1093884) + CMP (MNXM1103302)
Not balanced or not checked.
Compounds:
- 1,2-Diacyl-sn-glycerol(18:1(9Z)/22:6(4Z,7Z,10Z,13Z,16Z,19Z)) (MNXM1091550; biggM:12dgr1819Z226n3)
- CDP-ethanolamine (MNXM1103456; chebi:57876), C11H19N4O11P2, charge -1, SMILES NC1=NC(=O)N([C@@H]2O[C@H](COP(=O)([O-])OP(=O)([O-])OCC[NH3+])[C@@H](O)[C@H]2O)C=C1
- Phosphatidylethanolamine(18:1(9Z)/22:6(4Z,7Z,10Z,13Z,16Z,19Z)) (MNXM1093884; biggM:pe1819Z226n3)
- CMP (MNXM1103302; chebi:60377), C9H12N3O8P, charge -2, SMILES NC1=NC(=O)N([C@@H]2O[C@H](COP(=O)([O-])[O-])[C@@H](O)[C@H]2O)C=C1

The same reaction in each source database:
- BiGG ETHAPT_OLE_DHA_c (CDP-ethanolamine: diacylglycerol ethanolamine phosphotransferase (18:1(9Z)/22:6(4Z,7Z,10Z,13Z,16Z,19Z))): CMP C9H12N3O8P + H+ + Phosphatidylethanolamine(18:1(9Z)/22:6(4Z,7Z,10Z,13Z,16Z,19Z)) = CDPethanolamine C11H19N4O11P2 + 1,2-Diacyl-sn-glycerol(18:1(9Z)/22:6(4Z,7Z,10Z,13Z,16Z,19Z))
